Ortholog: large subunit ribosomal protein L52
KEGG ortholog K17433
Symbol: MRPL52

[Pathways]
* Ribosome (map03010)

[Functional classification]
* KEGG Orthology (KO) > Brite Hierarchies > Protein families: genetic information processing > Ribosome
* Ribosome > Ribosomal proteins > Mitochondria/ Chloroplast > Large subunit
* Ribosomal proteins [br01610.html] > Ribosomal proteins in prokaryotes and eukaryotes

[Genes in model organisms]
* Homo sapiens (human): MRPL52
* Mus musculus (house mouse): Mrpl52
* Drosophila melanogaster (fruit fly): mRpL52
* Rattus norvegicus (rat): Mrpl52
* Danio rerio (zebrafish): mrpl52

[Cross-references]
* GO: 0005762

[References]
* Koc EC et al. The large subunit of the mammalian mitochondrial ribosome. Analysis of the complement of ribosomal proteins present. J Biol Chem 276:43958-69 (2001) PMID:11551941
